Tfrc (MGI:MGI:98822)
Organism: Mus musculus
Type: Gene Ontology causal activity model

Annotated activities:
- Tfrc has double-stranded RNA binding [PMID 21266579]
- Tfrc has iron ion transmembrane transporter activity [PMID 10192390]
- Tfrc acts causally upstream of or within cellular response to xenobiotic stimulus [PMID 16254249]
- Tfrc acts causally upstream of or within cellular response to leukemia inhibitory factor [PMID 20439489]
- Tfrc acts causally upstream of or within intracellular iron ion homeostasis [PMID 10192390]
- Tfrc has protein binding; input Vps35 [PMID 23416069]
- Tfrc has protein binding; input Snx3 [PMID 23416069]
- Tfrc has transferrin receptor activity [PMID 10192390]
Other statements:
- Tfrc (located in cell surface) [PMID 19387073]
- Tfrc (located in clathrin-coated pit (part of fibroblast)) [PMID 18434600]
- Tfrc (located in cytoplasmic vesicle) [PMID 15229288]
- Tfrc (located in early endosome (part of macrophage)) [PMID 26432893]
- Tfrc (located in early endosome (part of microglial cell)) [PMID 26432893]
- Tfrc (located in endosome (part of brain)) [PMID 23303939]
- Tfrc (located in endosome) [PMID 11092755]
- Tfrc (located in external side of plasma membrane) [PMID 20711497]
- Tfrc (located in extracellular exosome (part of reticulocyte)) [PMID 19724054]
- Tfrc (located in perinuclear region of cytoplasm) [PMID 10444069]
- Tfrc (located in plasma membrane (part of brain)) [PMID 23303939]
- Tfrc (located in plasma membrane (part of erythroblast)) [PMID 21700773]
- Tfrc (located in plasma membrane) [PMID 14562105]
- Tfrc (located in recycling endosome (part of hippocampus)) [PMID 23395379]
- Tfrc (located in recycling endosome (part of macrophage)) [PMID 26432893]
- Tfrc (located in recycling endosome (part of microglial cell)) [PMID 26432893]
- Tfrc (located in recycling endosome) [GO_REF:0000008]